Regulon: LexA regulon
Organism: Caulobacter crescentus CB15
Source: RegPrecise 3
Regulator type: Transcription factor
Regulation mode: repressor
Size: 15 genes in 12 operons
Method: comparative genomics reconstruction; positions are relative to the first gene's start codon
Biological process: SOS response
Effector: DNA damage
Regulator family: LexA
Regulator locus tag: CC1902
Regulog: LexA - Caulobacterales

Regulated operons:
- lhr-PF00149. Site: AAACAGAAAGGGAAC at -32 (score -0.9). Genes: lhr (CC2040): ATP-dependent RNA helicase, DEAD/DEAH family; PF00149 (CC2041): Conserved hypothetical protein.
- dnaE. Sites: GAACAAAACCGGAAT at -173 (score 0.1); GAACAAAACAAGAAA at -155 (score -0.2). Genes: dnaE (CC1926): DNA polymerase III alpha subunit (EC 2.7.7.7).
- PF01078. Site: GTTCGTTTTTCGTTC at -78 (score 5.4). Genes: PF01078 (CC0140): ComM-related protein.
- COG5529. Site: GTTCCGCTTTCGTTC at -101 (score 4.8). Genes: COG5529 (CC3711): Conserved hypothetical protein.
- lexA. Site: GTTTGCGGTTTGTTC at -2 (score 5.1). Genes: lexA (CC1902): SOS-response repressor and protease LexA (EC 3.4.21.88).
- uvrA. Site: GTTCGCATCTTGTTC at -93 (score 5.4). Genes: uvrA (CC2590): Excinuclease ABC subunit A.
- yoaA. Site: GTTCCCATTCTGTTT at -42 (score 4.9). Genes: yoaA (CC2038): DinG family ATP-dependent helicase YoaA.
- recN. Site: GATCCCGTTTCGTTC at -62 (score 5.2). Genes: recN (CC1983): DNA repair protein RecN.
- recA. Site: GAACATCTTGCGAAC at -122 (score 1.8). Genes: recA (CC1087): Recombinase A.
- nth. Site: GTTCTTGTTATGTTC at -32 (score 5). Genes: nth (CC2272): Endonuclease III (EC 4.2.99.18).
- imuA-imuB-dnaE2. Site: GAACAAAAGTGGAAC at -81 (score 0.4). Genes: imuA (CC3213): Predicted RecA/RadA recombinase; imuB (CC3212): DNA polymerase-like protein PA0670; dnaE2 (CC3211): DNA polymerase III alpha subunit (EC 2.7.7.7).
- PF06319. Site: GAACAAAGCTGGAAC at -28 (score 1). Genes: PF06319 (CC3467): Conserved hypothetical protein.
